schizandrin A
Homo sapiens, Comparative Toxicogenomics Database, MeSH C034734

Schizandrin A results in decreased phosphorylation of protein:
- AKT1, NFKBIA, PIK3C3, RELA (PMID 32057180)
- PRKAA1, PRKAA2 (PMID 23691032)

Schizandrin A results in decreased expression of protein:
- BCL2, CCND1, MMP9, VIM (PMID 32057180)

Schizandrin A results in increased expression of protein:
- BAX, TP53 (PMID 32057180)

Schizandrin A results in increased expression of mRNA:
- CYP3A4 (PMID 16267138)
- MEG3 (PMID 32057180)

Schizandrin A results in increased cleavage of protein:
- CASP3 (PMID 32057180)

Schizandrin A results in increased phosphorylation of protein:
- PPARA (PMID 23691032)

Interactions in context:
- schizandrin A binds to and results in increased activity of ADIPOR2 protein (PMID 23691032)
- MEG3 protein affects the reaction [schizandrin A results in decreased phosphorylation of AKT1 protein] (PMID 32057180)
- MEG3 protein affects the reaction [schizandrin A results in increased expression of BAX protein] (PMID 32057180)
- MEG3 protein affects the reaction [schizandrin A results in decreased expression of BCL2 protein] (PMID 32057180)
- schizandrin A inhibits the reaction [Mycophenolic Acid results in decreased expression of BCL2 protein] (PMID 35321622)
- MEG3 protein affects the reaction [schizandrin A results in increased cleavage of CASP3 protein] (PMID 32057180)
- schizandrin A inhibits the reaction [Mycophenolic Acid results in increased cleavage of CASP3 protein] (PMID 35321622)
- MEG3 protein affects the reaction [schizandrin A results in decreased expression of CCND1 protein] (PMID 32057180)
- schizandrin A inhibits the reaction [Mycophenolic Acid results in increased phosphorylation of MAPK1 protein] (PMID 35321622)
- schizandrin A inhibits the reaction [Mycophenolic Acid results in increased phosphorylation of MAPK3 protein] (PMID 35321622)
- schizandrin A inhibits the reaction [Mycophenolic Acid results in increased phosphorylation of MAPK8 protein] (PMID 35321622)
- MEG3 protein affects the reaction [schizandrin A results in decreased phosphorylation of NFKBIA protein] (PMID 32057180)
- MEG3 protein affects the reaction [schizandrin A results in decreased phosphorylation of PIK3C3 protein] (PMID 32057180)
- MEG3 protein affects the reaction [schizandrin A results in decreased phosphorylation of RELA protein] (PMID 32057180)
- MEG3 protein affects the reaction [schizandrin A results in increased expression of TP53 protein] (PMID 32057180)
- schizandrin A binds to and results in increased activity of NR1I2 protein (PMID 16267138)
- schizandrin A inhibits the reaction [Mycophenolic Acid results in decreased expression of OCLN protein] (PMID 35321622)
- schizandrin A inhibits the reaction [Mycophenolic Acid results in decreased expression of TJP1 protein] (PMID 35321622)

Effects on cell and tissue processes:
- MEG3 protein affects the reaction [schizandrin A results in increased apoptotic process], in Placenta, Cell Line, Tumor (PMID 32057180)
- schizandrin A inhibits the reaction [Mycophenolic Acid results in increased apoptotic process], in Caco-2 Cells (PMID 35321622)
- schizandrin A results in increased apoptotic process, in Placenta, Cell Line, Tumor (PMID 32057180)
- MEG3 protein affects the reaction [schizandrin A results in decreased cell chemotaxis], in Placenta, Cell Line, Tumor (PMID 32057180)
- schizandrin A results in decreased cell chemotaxis, in Placenta, Cell Line, Tumor (PMID 32057180)
- MEG3 protein affects the reaction [schizandrin A results in decreased cell migration], in Placenta, Cell Line, Tumor (PMID 32057180)
- schizandrin A results in decreased cell migration, in Placenta, Cell Line, Tumor (PMID 32057180)
- MEG3 protein affects the reaction [schizandrin A results in decreased cell population proliferation], in Placenta, Cell Line, Tumor (PMID 32057180)
- schizandrin A results in decreased cell population proliferation, in Placenta, Cell Line, Tumor (PMID 32057180)
- schizandrin A inhibits the reaction [Mycophenolic Acid results in decreased cellular metabolic process], in Caco-2 Cells (PMID 35321622)
- schizandrin A results in decreased cellular metabolic process, in Placenta, Cell Line, Tumor (PMID 32057180)
- schizandrin A inhibits the reaction [[Mycophenolic Acid affects detection of oxidative stress] which results in increased abundance of Malondialdehyde], in Caco-2 Cells (PMID 35321622)
- [bufalin affects hydrocarbon metabolic process] which results in increased abundance of schizandrin A, in A549 Cells (PMID 36924737)
- schizandrin A inhibits the reaction [[Mycophenolic Acid affects reactive oxygen species metabolic process] which results in increased abundance of Reactive Oxygen Species], in Caco-2 Cells (PMID 35321622)
- schizandrin A inhibits the reaction [Mycophenolic Acid results in decreased superoxide dismutase activity], in Caco-2 Cells (PMID 35321622)
- schizandrin A results in decreased xenobiotic glucuronidation, in Microsomes, Liver (PMID 37797876)
- schizandrin A results in decreased xenobiotic glucuronidation, in Intestines, Microsomes (PMID 37797876)
- [schizandrin A results in decreased xenobiotic glucuronidation] which results in decreased glucuronidation of pectolinarigenin, in Microsomes, Liver (PMID 37797876)
- [schizandrin A results in decreased xenobiotic glucuronidation] which results in decreased glucuronidation of pectolinarigenin, in Intestines, Microsomes (PMID 37797876)
